Complex: GluK1 glutamate ionotropic kainate-type receptor complex
Organism: Homo sapiens
Complex Portal accession: CPX-8523
Also called: Glutamate receptor 5 complex (GluR5); GRIK1 receptor complex; GluK1 receptor complex; KAR receptor complex
Assembly: Homotetramer

An ionotropic glutamate receptor which localizes either post-synaptically to drive synaptic depolarization or pre-synaptically to regulate neurotransmitter release. Belonging to the kainate-type glutamate receptors (KARs) sub-family, GluKs are ligand-gated cation channels activated by the neurotransmitter L-glutamate. GluKs play complex roles in neural development and CNS function. Implicated in developmental disorders including Down's syndrome as well nervous system disorders such as epilepsy.

Properties: GluKs are modular in structure, where a receptor is comprised of an extracellular N-terminal domain (NTD), a ligand-binding domain (LBD), three transmembrane domains (TMDs), a re-entrant P loop, and an intracellular C-terminal domain. GluKs are able to co-assemble to generate functionally diverse receptors with a range of biophysical properties. GluKs form tetrameric cation conductive channels that become activated by glutamate released presynaptically. GluK1 binding to L-glutamate results in a conformational change which leads to the opening of the cation channel. This causes the conversion of a chemical signal into an electrical impulse and an influx of calcium and sodium ions, leading to membrane depolarization. The receptor then desensitizes rapidly and enters a transient inactive state, characterized by the presence of the bound agonist.

Gene Ontology: glutamate receptor signaling pathway (GO:0007215); kainate selective glutamate receptor activity (GO:0015277); kainate selective glutamate receptor complex (GO:0032983); glutamatergic synapse (GO:0098978); ligand-gated monoatomic ion channel activity involved in regulation of presynaptic membrane potential (GO:0099507); glutamate binding (GO:0016595)

Components:
GRIK1 (Glutamate receptor ionotropic, kainate 1, UniProt P39086), 4 copies

Ligands: L-glutamate(1−); ChEBI:29985
Disease: Neurological disorders such as Down's syndrome that has a basis in increased expression of the Grik1 gene, and epilipsy arising from polymorphisms and increased expression of the GluK1 receptor.
Comment: Only the P1 space groups crystals of GluK1 (3FUZ, 3FV1 and 3FV2) have been added to the Xrefs; the C2 crystals (PDB:2ZNS, 2ZNT and 2ZNU) were reported by the authors to be of low reproducibility and therefore not included in the Xrefs.
Reactome: R-HSA-450209
PDB structures: 3FV1, 3FV2, 3FUZ
Evidence: physical interaction evidence used in manual assertion (ECO:0000353); intact:EBI-48420116
References: PMID 34706237, PMID 21893069